A KEGG ortholog group

[Pathways]
Viral protein interaction with cytokine and cytokine receptor (map04061)
Human cytomegalovirus infection (map05163)

[Networks]
Human cytomegalovirus (HCMV) (nt06167)
Chemokine signaling (nt06533)
HCMV vCXCL to CXCR-GNB/G-PI3K-AKT signaling pathway (N00427)

[Functional classification]
KEGG Orthology (KO) > Brite Hierarchies > Viral protein families > Viral proteins
Viral proteins > dsDNA viruses > Human cytomegalovirus (Human herpesvirus 5)
Viral network perturbations [br03223.html] > Cytokine-cytokine receptor interaction

Name of this ortholog: HCMV chemokine vCXCL1
KEGG ortholog K21046
Symbol: UL146

[References]
Penfold ME et al. Cytomegalovirus encodes a potent alpha chemokine. Proc Natl Acad Sci U S A 96:9839-44 (1999) doi:10.1073/pnas.96.17.9839
Luttichau HR. The cytomegalovirus UL146 gene product vCXCL1 targets both CXCR1 and CXCR2 as an agonist. J Biol Chem 285:9137-46 (2010) doi:10.1074/jbc.M109.002774
